Signal transduction cascades that regulate titan cell formation
The Cryptococcus neoformans Capsule: a Sword and a Shield. Teresa R. O'Meara, et al. Clin Microbiol Rev. 2012 Jul;25(3):387-408. PMC3416491, F4

Signal transduction cascades that regulate titan cell formation. Although some elements of the Pka1 cascade have not been tested explicitly for titan cell formation, the involvement of multiple proteins from this pathway in titan cell formation demonstrates the importance of cAMP/PKA signaling in regulating this phenotype.

Possible Homo sapiens genes, matched automatically to the figure's text: PROKR1, TMEM54, PLB1, XCR1, CXCL10
